Increased premature meiotic initiation in fetal male germ cells leads to Decrease (loss of) fetal male germ cells
Key event relationship 3781, AOP-Wiki
Upstream event: Increased premature meiotic initiation in fetal male germ cells
Downstream event: Decrease (loss of) fetal male germ cells

Part of:
- Inhibition of CYP26B1 activity in fetal testis leading to reduced fertility (AOP 400)